Reaction: H2O + Cellohexaitol <-> Cellotriose + Cellotriitol (SABIO-RK)

Bacillus sp.: cellulase (EC 3.2.1.4).
  - Cellohexaitol + H2O => Cellotriose + Cellotriitol; recombinant; pH 7, 30 °C; concentration(Cellohexaitol) 0.0002 to 0.0008 M, Vmax 0.00226 ± 0.00025 mol s^-1 g^-1, Vmax/Km(Cellohexaitol) 5.02 l g^-1 s^-1, Km(Cellohexaitol) 0.00045 ± 0.00011 M, concentration(unknown compound) 1.667e-06 to 5e-06 katal l^-1
Bacillus sp.: cellulase (EC 3.2.1.4), celA (P06566). Source: Substrate-dependent change in the pH-activity profile of alkaline endo-1,4-beta-glucanase from an alkaline Bacillus sp (PMID 7852274).
  - Cellohexaitol + H2O => Cellotriose + Cellotriitol; recombinant; pH 9, 30 °C; concentration(unknown compound) 1.667e-06 to 5e-06 katal l^-1, Km(Cellohexaitol) 0.00041 ± 6.3e-05 M, Vmax 0.00209 ± 0.00012 mol s^-1 g^-1, concentration(Cellohexaitol) 0.0002 to 0.0008 M, Vmax/Km(Cellohexaitol) 5.1 l g^-1 s^-1
Bacillus subtilis: cellulase (EC 3.2.1.4).
  - Cellohexaitol + H2O => Cellotriitol + Cellotriose; recombinant; pH 9, 30 °C; concentration(Cellohexaitol) 0.0002 to 0.0008 M, Km(Cellohexaitol) 0.00405 ± 0.00217 M, concentration(unknown compound) 1.667e-06 to 5e-06 katal l^-1, Vmax 0.00345 ± 0.00157 mol s^-1 g^-1, Vmax/Km(Cellohexaitol) 0.85 l g^-1 s^-1
Bacillus subtilis: cellulase (EC 3.2.1.4), Q45532. Source: Substrate-dependent change in the pH-activity profile of alkaline endo-1,4-beta-glucanase from an alkaline Bacillus sp (PMID 7852274).
  - H2O + Cellohexaitol => Cellotriitol + Cellotriose; recombinant; pH 7, 30 °C; Vmax/Km(Cellohexaitol) 1.67 l g^-1 s^-1, concentration(unknown compound) 1.667e-06 to 5e-06 katal l^-1, Vmax 0.00335 ± 0.00118 mol s^-1 g^-1, concentration(Cellohexaitol) 0.0002 to 0.0008 M, Km(Cellohexaitol) 0.00201 ± 0.00093 M